Pathway: L-threonine biosynthesis
Organism: Campylobacter fetus subsp. fetus (strain 82-40)

Class: Amino-acid biosynthesis

Sub-pathway: L-threonine from L-aspartate
Step 4 of 5: Homoserine kinase, gene thrB (CFF8240_1495), UniProt A0RQZ6, EC 2.7.1.39
  L-homoserine + ATP = O-phospho-L-homoserine + ADP + H(+) [RHEA:13985]
  Location: Cytoplasm
  Function: Catalyzes the ATP-dependent phosphorylation of L-homoserine to L-homoserine phosphate.
  Evidence for the pathway: by sequence model
